Reaction: (7Z,10Z)-hexadecadienoate-sn2-monogalactosyldiacylglycerol + 2 a reduced ferredoxin [iron-sulfur] cluster + O2 = (7Z,10Z,13Z)-sn2-monogalactosyldiacylglycerol + 2 an oxidized ferredoxin [iron-sulfur] cluster + 2 H2O
Not balanced or not checked.
Compounds:
- (7Z,10Z)-hexadecadienoate-sn2-monogalactosyldiacylglycerol (MNXM147640; metacycM:CPD-17297), C26H43O10*, charge 0, SMILES [*]C(=O)OC[C@H](CO[C@@H]1O[C@H](CO)[C@H](O)[C@H](O)[C@H]1O)OC(=O)CCCCC/C=C\C/C=C\CCCCC
- a reduced ferredoxin [iron-sulfur] cluster (MNXM169; metacycM:Reduced-ferredoxins), Fe2S2*8, charge 1, SMILES [*][*][Fe+2]1([*][*])[S-2][Fe+3]([*][*])([*][*])[S-2]1
- O2 (MNXM735438; chebi:15379), O2, charge 0, SMILES O=O
- (7Z,10Z,13Z)-sn2-monogalactosyldiacylglycerol (MNXM148566; metacycM:CPD-17298), C26H41O10*, charge 0, SMILES [*]C(=O)OC[C@H](CO[C@@H]1O[C@H](CO)[C@H](O)[C@H](O)[C@H]1O)OC(=O)CCCCC/C=C\C/C=C\C/C=C\CC
- an oxidized ferredoxin [iron-sulfur] cluster (MNXM178; metacycM:Oxidized-ferredoxins), Fe2S2*8, charge 2, SMILES [*][*][Fe+3]1([*][*])[S-2][Fe+3]([*][*])([*][*])[S-2]1
- H2O (WATER; mnx:WATER), H2O, charge 0, SMILES [H]O[H]

The same reaction in each source database:
- MetaCyc: (7Z,10Z)-hexadecadienoate-sn2-monogalactosyldiacylglycerol + dioxygen + 2 a reduced ferredoxin [iron-sulfur] cluster + 2 H+ => (7Z,10Z,13Z)-sn2-monogalactosyldiacylglycerol + 2 H2O + 2 an oxidized ferredoxin [iron-sulfur] cluster

Names: sn-2 acyl-lipid omega-3 desaturase (ferredoxin)
EC numbers: 1.14.19.35 (sn-2 acyl-lipid omega-3 desaturase (ferredoxin))
Source identifiers: MetaCyc RXN-16052
MetaNetX MNXR119806
